RPUSD2 (RNA pseudouridylate synthase domain containing 2)
Signalling relations curated in SPIKE. Organism: Homo sapiens.

Interacts with: GRB2 [PMID 17474147]